Listeria monocytogenes 10403S: enzymatic reactions outside pathways, EC 1.4

Source: 10403s_RastCyc

Reactions:
- L-aspartate + fumarate <=> H+ + α-iminosuccinate + succinate (EC 1.4.3; RXN-9772)
   enzyme: L-aspartate oxidase (EC 1.4.3.16), encoded by LMRG_01172
